MNXR177362: RXN-8959.c

Reaction: 2-methylfumaryl-CoA (MNXM1102866) = (2S)-methylsuccinyl-CoA (MNXM1105876)
Not balanced or not checked.
Compounds:
- 2-methylfumaryl-CoA (MNXM1102866; chebi:75635), C26H35N7O19P3S, charge -5, SMILES C/C(=C\C(=O)[O-])C(=O)SCCNC(=O)CCNC(=O)[C@H](O)C(C)(C)COP(=O)([O-])OP(=O)([O-])OC[C@H]1O[C@@H](N2C=NC3=C2N=CN=C3N)[C@H](O)[C@@H]1OP(=O)([O-])[O-]
- (2S)-methylsuccinyl-CoA (MNXM1105876; chebi:84866), C26H37N7O19P3S, charge -5, SMILES C[C@@H](CC(=O)[O-])C(=O)SCCNC(=O)CCNC(=O)[C@H](O)C(C)(C)COP(=O)([O-])OP(=O)([O-])OC[C@H]1O[C@@H](N2C=NC3=C2N=CN=C3N)[C@H](O)[C@@H]1OP(=O)([O-])[O-]

The same reaction in each source database:
- ModelSEED rxn25269 (RXN-8959.c): (2S)-Methylsuccinyl-CoA = 2 H+ + Mesaconyl-CoA
